Central carbon metabolism of T
Dimorphism of Trichosporon cutaneum and impact on its lipid production. Ya Wang, et al. Biotechnol Biofuels. 2019;12:203. PMC6714079, F4

Central carbon metabolism of T. cutaneum B3 for lipid synthesis. Up- and down-regulation of genes encoding key enzymes and transcriptional regulators are highlighted in red and blue colors, respectively. Dashed arrows indicate multiple enzymatic steps in the metabolic pathway. ACC, acetyl-CoA carboxylase; Ac-CoA, acetyl-CoA; ACL, ATP-dependent citrate synthase; ACO, aconitase; ADH, acetaldehyde dehydrogenase; α-KG, α-ketoglutaric acid; Cit, citrate; CITA, citrate synthase; DHAP, dihydroxyacetone phosphate; ELO, fatty acid elongase; ENO, enolase; Eth, ethanol; F-6-P, frucose-6-phosphate; FAD1, delta-9 fatty acid desaturase; FAD2, delta-12 fatty acid desaturase; FAO, long-chain-alcohol oxidase; FAS1/FAS2, fatty-acid synthase complex protein 1/2; FBA, fructose-bisphosphate aldolase; Fum, fumaric acid; FUM, fumarate hydratase; Glu, glucose; Gly, glyoxylate; G-3-P, glyceraldehyde-3-phosphate; G-6-P, glucose-6-phosphate; Glycerol-3-P, glycerol-3-phosphate; GPAT, glycerol-3-phosphate acyltransferase; GPD, Glycerol-3-phosphate dehydrogenase; GPDH, glucose-6-phosphate dehydrogenase; GPI, glucose-6-phosphate isomerase; HXK, hexokinase; IDH, isocitrate dehydrogenase; ICL, isocitrate lyase; Iso, isocitric acid; KGD, α-ketoglutarate dehydrogenase; LDs, lipids droplet; LPAAT, lyso-phosphatidic acid acyltransferase; LSC, succinyl-CoA synthetase; MAE, malic enzyme; Mal, malate; Mal-CoA, malonyl-CoA; MDH, malate dehydrogenas; MFE, β-oxidation multifunctional enzyme; MLS, malate synthase; OAA, oxaloacetate; OPP, Pathway oxidative pentose phosphate pathway; PDH, pyruvate dehydrogenase; PGD, 6-phosphogluconate dehydrogenase; PGL, 6-phosphogluconolactonase; PK, pyruvate kinase; POX, acyl-CoA oxidase; PYC, pyruvate carboxylase; PYR, pyruvate; RGT, high-affinity glucose transporter; SDH, succinate dehydrogen; S-CoA, succinyl-CoA; Suc, succinic acid; TAG, triacylglycerol; TCA, tricarboxylic acid cycle

Candidate Homo sapiens genes, from OCR of the figure and alias matching: GPI, PGD, MAL, CIT
